MNXR166010: reaction in the MetaNetX namespace

Reaction: reduced [NADPH--hemoprotein reductase] (MNXM1090405) + ent-kaur-16-en-19-oate (MNXM728350) + O2 (MNXM735438) = oxidized [NADPH--hemoprotein reductase] (MNXM1090406) + ent-7alpha-hydroxykaur-16-en-19-oate (MNXM731920) + H2O (WATER)
Not balanced or not checked.
Compounds:
- reduced [NADPH--hemoprotein reductase] (MNXM1090405; rheaG:11964)
- ent-kaur-16-en-19-oate (MNXM728350; chebi:57297), C20H29O2, charge -1, SMILES C=C1C[C@@]23CC[C@H]4[C@@](C)(CCC[C@@]4(C)C(=O)[O-])[C@@H]2CC[C@@H]1C3
- O2 (MNXM735438; chebi:15379), O2, charge 0, SMILES O=O
- oxidized [NADPH--hemoprotein reductase] (MNXM1090406; rheaG:11965)
- ent-7alpha-hydroxykaur-16-en-19-oate (MNXM731920; chebi:57298), C20H29O3, charge -1, SMILES C=C1C[C@]23C[C@H]1CC[C@H]2[C@]1(C)CCC[C@@](C)(C(=O)[O-])[C@H]1C[C@@H]3O
- H2O (WATER; mnx:WATER), H2O, charge 0, SMILES [H]O[H]

The same reaction in each source database:
- Rhea 19241: ent-kaur-16-en-19-oate + reduced [NADPH--hemoprotein reductase] + O2 = ent-7alpha-hydroxykaur-16-en-19-oate + oxidized [NADPH--hemoprotein reductase] + H2O + H(+)
